Fluorescent Dyes
Homo sapiens, Comparative Toxicogenomics Database, MeSH D005456

Interactions in context:
- ABCB1 protein results in increased export of Fluorescent Dyes (PMID 27450509, 32497533)
- Cyclosporine inhibits the reaction [ABCB1 protein results in increased export of Fluorescent Dyes] (PMID 27450509)
- LCL161 inhibits the reaction [ABCB1 protein results in increased export of Fluorescent Dyes] (PMID 32497533)
- Tobacco Smoke Pollution inhibits the reaction [ABCB1 protein results in increased export of Fluorescent Dyes] (PMID 27450509)
- Verapamil inhibits the reaction [ABCB1 protein results in increased export of Fluorescent Dyes] (PMID 32497533)
- 1-phenyl-2-(1-pyrrolidinyl)-1-pentanone inhibits the reaction [SLC6A2 protein results in increased import of Fluorescent Dyes] (PMID 28506818)
- 2-(3-methoxyphenyl)-2-(ethylamino)cyclohexanone inhibits the reaction [SLC6A2 protein results in increased import of Fluorescent Dyes] (PMID 28506818)
- 2-(4-bromo-2,5-dimethoxyphenyl)ethylamine inhibits the reaction [SLC6A2 protein results in increased import of Fluorescent Dyes] (PMID 28506818)
- 2-(4-bromo-2,5-dimethoxyphenyl)-N-((2-methoxyphenyl)methyl)ethanamine inhibits the reaction [SLC6A2 protein results in increased import of Fluorescent Dyes] (PMID 28506818)
- 2-(4-iodo-2,5-dimethoxyphenyl)-N-(2-methoxybenzyl)ethanamine inhibits the reaction [SLC6A2 protein results in increased import of Fluorescent Dyes] (PMID 28506818)
- 4-fluoroamphetamine inhibits the reaction [SLC6A2 protein results in increased import of Fluorescent Dyes] (PMID 28506818)
- 4-methoxymethamphetamine inhibits the reaction [SLC6A2 protein results in increased import of Fluorescent Dyes] (PMID 28506818)
- 5-(2-aminopropyl)benzofuran inhibits the reaction [SLC6A2 protein results in increased import of Fluorescent Dyes] (PMID 28506818)
- Amphetamine inhibits the reaction [SLC6A2 protein results in increased import of Fluorescent Dyes] (PMID 28506818)
- Cocaine inhibits the reaction [SLC6A2 protein results in increased import of Fluorescent Dyes] (PMID 28506818)
- Fluoxetine inhibits the reaction [SLC6A2 protein results in increased import of Fluorescent Dyes] (PMID 28506818)
- N-Methyl-3,4-methylenedioxyamphetamine inhibits the reaction [SLC6A2 protein results in increased import of Fluorescent Dyes] (PMID 28506818)
- SLC6A2 protein results in increased import of Fluorescent Dyes (PMID 28506818)
- 1-phenyl-2-(1-pyrrolidinyl)-1-pentanone inhibits the reaction [SLC6A3 protein results in increased import of Fluorescent Dyes] (PMID 28506818)
- 2-(3-methoxyphenyl)-2-(ethylamino)cyclohexanone inhibits the reaction [SLC6A3 protein results in increased import of Fluorescent Dyes] (PMID 28506818)
- 2-(4-bromo-2,5-dimethoxyphenyl)ethylamine inhibits the reaction [SLC6A3 protein results in increased import of Fluorescent Dyes] (PMID 28506818)
- 2-(4-bromo-2,5-dimethoxyphenyl)-N-((2-methoxyphenyl)methyl)ethanamine inhibits the reaction [SLC6A3 protein results in increased import of Fluorescent Dyes] (PMID 28506818)
- 2-(4-iodo-2,5-dimethoxyphenyl)-N-(2-methoxybenzyl)ethanamine inhibits the reaction [SLC6A3 protein results in increased import of Fluorescent Dyes] (PMID 28506818)
- 4-fluoroamphetamine inhibits the reaction [SLC6A3 protein results in increased import of Fluorescent Dyes] (PMID 28506818)
- 4-methoxymethamphetamine inhibits the reaction [SLC6A3 protein results in increased import of Fluorescent Dyes] (PMID 28506818)
- 5-(2-aminopropyl)benzofuran inhibits the reaction [SLC6A3 protein results in increased import of Fluorescent Dyes] (PMID 28506818)
- Amphetamine inhibits the reaction [SLC6A3 protein results in increased import of Fluorescent Dyes] (PMID 28506818)
- Cocaine inhibits the reaction [SLC6A3 protein results in increased import of Fluorescent Dyes] (PMID 28506818)
- Fluoxetine inhibits the reaction [SLC6A3 protein results in increased import of Fluorescent Dyes] (PMID 28506818)
- N-Methyl-3,4-methylenedioxyamphetamine inhibits the reaction [SLC6A3 protein results in increased import of Fluorescent Dyes] (PMID 28506818)
- SLC6A3 protein results in increased import of Fluorescent Dyes (PMID 28506818)
- 1-phenyl-2-(1-pyrrolidinyl)-1-pentanone inhibits the reaction [SLC6A4 protein results in increased import of Fluorescent Dyes] (PMID 28506818)
- 2-(3-methoxyphenyl)-2-(ethylamino)cyclohexanone inhibits the reaction [SLC6A4 protein results in increased import of Fluorescent Dyes] (PMID 28506818)
- 2-(4-bromo-2,5-dimethoxyphenyl)ethylamine inhibits the reaction [SLC6A4 protein results in increased import of Fluorescent Dyes] (PMID 28506818)
- 2-(4-bromo-2,5-dimethoxyphenyl)-N-((2-methoxyphenyl)methyl)ethanamine inhibits the reaction [SLC6A4 protein results in increased import of Fluorescent Dyes] (PMID 28506818)
- 2-(4-iodo-2,5-dimethoxyphenyl)-N-(2-methoxybenzyl)ethanamine inhibits the reaction [SLC6A4 protein results in increased import of Fluorescent Dyes] (PMID 28506818)
- 4-fluoroamphetamine inhibits the reaction [SLC6A4 protein results in increased import of Fluorescent Dyes] (PMID 28506818)
- 4-methoxymethamphetamine inhibits the reaction [SLC6A4 protein results in increased import of Fluorescent Dyes] (PMID 28506818)
- 5-(2-aminopropyl)benzofuran inhibits the reaction [SLC6A4 protein results in increased import of Fluorescent Dyes] (PMID 28506818)
- Amphetamine inhibits the reaction [SLC6A4 protein results in increased import of Fluorescent Dyes] (PMID 28506818)
- Cocaine inhibits the reaction [SLC6A4 protein results in increased import of Fluorescent Dyes] (PMID 28506818)
- Fluoxetine inhibits the reaction [SLC6A4 protein results in increased import of Fluorescent Dyes] (PMID 28506818)
- N-Methyl-3,4-methylenedioxyamphetamine inhibits the reaction [SLC6A4 protein results in increased import of Fluorescent Dyes] (PMID 28506818)
- SLC6A4 protein results in increased import of Fluorescent Dyes (PMID 28506818)

Effects on cell and tissue processes:
- [bis(4-nitrophenyl)phosphate results in decreased chlorinated hydrocarbon catabolic process] which results in decreased hydrolysis of Fluorescent Dyes, in Microsomes, Liver (PMID 28647665)
- [Loperamide results in decreased chlorinated hydrocarbon catabolic process] which results in decreased hydrolysis of Fluorescent Dyes, in Microsomes, Liver (PMID 28647665)
